Regulator: N-[(4-chlorophenyl)methyl]-2-[(2R,6S)-5,12-dioxo-2-phenyl-1-oxa-4-azacyclododec-8-en-6-yl]acetamide
Type: chemical
Organism: Homo sapiens
Identifier: CHEBI:94175

Targets:
1. N-[(4-chlorophenyl)methyl]-2-[(2R,6S)-5,12-dioxo-2-phenyl-1-oxa-4-azacyclododec-8-en-6-yl]acetamide (chemical) down-regulates SHH by chemical inhibition. PMID 21679342, PMID 19151731